Neutral alpha-glucosidase C (gene GANC, UniProt Q8TET4, HMDBP05979)

Organism: Homo sapiens
Type: enzyme
EC: 3.2.1.20
Location: Cytoplasmic
General function: Involved in catalytic activity
Specific function: Has alpha-glucosidase activity.
Domains: Glyco_hydro_31 (PF01055)

Reactions
D-Maltose + Water = alpha-D-Glucose (experimental data; R00028)
reaction R00801 (experimental data)
reaction R00802 (experimental data)

Pathways
Galactose metabolism (map00052); Starch and sucrose metabolism (map00500)

Associated metabolites
Melibiose; D-Glucose; D-Galactose; D-Maltose; Sucrose; Water; alpha-D-Glucose; Miglitol (PMID 19818342, 19085811); D-Fructose

Gene Ontology
Biological process: carbohydrate metabolic process
Function: hydrolase activity; hydrolase activity, hydrolyzing o-glycosyl compounds; hydrolase activity, acting on glycosyl bonds; catalytic activity
Molecular function: alpha-glucosidase activity; carbohydrate binding; maltose alpha-glucosidase activity
Process: metabolic process; primary metabolic process; carbohydrate metabolic process

References
PMID 15489334, PMID 16572171, PMID 12370436